Pyridoxine 5'-phosphate biosynthesis in Microcystis aeruginosa (strain NIES-843 / IAM M-2473)

Class: Cofactor biosynthesis

Sub-pathway: pyridoxine 5'-phosphate from D-erythrose 4-phosphate
Step 5 of 5: Pyridoxine 5'-phosphate synthase, gene pdxJ (MAE_23925), UniProt B3DF93, EC 2.6.99.2
  3-amino-2-oxopropyl phosphate + 1-deoxy-D-xylulose 5-phosphate = pyridoxine 5'-phosphate + phosphate + 2 H2O + H(+) [RHEA:15265]
  Location: Cytoplasm
  Evidence for the pathway: by sequence model
